sigH regulon
Bacillus subtilis subsp. subtilis str. 168, Abasy Atlas

Regulator gene: BSU00980, RNA polymerase sigma-30 factor (sigma(H))

Activated targets (48):
- hupA (BSU22790), non-specific DNA-binding protein HBsu: weak evidence
- lytE (BSU09420), peptidoglycan endopeptidase LytE: weak evidence
- ytxG (BSU29780), hypothetical protein: weak evidence
- dacC (BSU18350), D-alanyl-D-alanine carboxypeptidase DacC: weak evidence
- yisK (BSU10750), hypothetical protein: weak evidence
- yisL (BSU10760), hypothetical protein: weak evidence
- sigA (BSU25200), RNA polymerase sigma factor RpoD: weak evidence
- yqxD (BSU25230), hypothetical protein: weak evidence
- sigF (BSU23450), RNA polymerase sigma-F factor: weak evidence
- mreB (BSU28030), rod shape-determining protein MreB: weak evidence
- mreC (BSU28020), cell shape-determining protein MreC: weak evidence
- minC (BSU28000), septum site-determining protein MinC: weak evidence
- minD (BSU27990), septum site-determining protein MinD: weak evidence
- mreD (BSU28010), rod shape-determining protein MreD: weak evidence
- fumC (BSU33040), fumarate hydratase class II: weak evidence
- rapK (BSU18910), response regulator aspartate phosphatase K: weak evidence
- rapI (BSU05010), response regulator aspartate phosphatase I: weak evidence
- rapC (BSU03770), response regulator aspartate phosphatase C: weak evidence
- galM (BSU18360), aldose 1-epimerase: weak evidence
- rapG (BSU40300), response regulator aspartate phosphatase G: weak evidence
- rapF (BSU37460), response regulator aspartate phosphatase F: weak evidence
- phrK (BSU18920), phosphatase RapK inhibitor: weak evidence
- phrI (BSU05020), secreted regulator of the activity of phosphatase RapI: weak evidence
- vpr (BSU38090), minor extracellular protease vpr: weak evidence
- phrC (BSU03780), phosphatase RapC inhibitor: weak evidence
- yvyD (BSU35310), sigma-54 modulation protein: weak evidence
- phrF (BSU37470), phosphatase RapF inhibitor: weak evidence
- phrG (BSU40310), phosphatase RapG inhibitor: weak evidence
- phrE (BSU25840), phosphatase RapE inhibitor: weak evidence
- spoIIAB (BSU23460), anti-sigma F factor: weak evidence
- ureA (BSU36660), urease subunit gamma: weak evidence
- racA (BSU37030), chromosome-anchoring protein RacA: weak evidence
- spoIIAA (BSU23470), anti-sigma F factor antagonist: weak evidence
- spo0A (BSU24220), stage 0 sporulation protein A: weak evidence
- ytxJ (BSU29760), hypothetical protein: weak evidence
- ytxH (BSU29770), hypothetical protein: weak evidence
- ftsA (BSU15280), cell division protein FtsA: weak evidence
- ureC (BSU36640), urease subunit alpha: weak evidence
- spoVS (BSU16980), stage V sporulation protein S: weak evidence
- ureB (BSU36650), urease subunit beta: weak evidence
- spo0F (BSU37130), sporulation initiation phosphotransferase F: weak evidence
- spo0M (BSU08760), sporulation-control protein spo0M: weak evidence
- abn2 (BSU39330), arabinan endo-1,5-alpha-L-arabinosidase ([Ca(2+)-dependent]: weak evidence
- kinA (BSU13990), sporulation kinase A: weak evidence
- cwlS (BSU19410), D-gamma-glutamyl-meso-diaminopimelic acid endopeptidase CwlS: weak evidence
- dnaG (BSU25210), DNA primase: weak evidence
- spoVG (BSU00490), septation protein SpoVG: weak evidence
- ftsZ (BSU15290), cell division protein FtsZ: weak evidence
